Spermidine biosynthesis in Xylella fastidiosa (strain M23)

Class: Amine and polyamine biosynthesis

Sub-pathway: spermidine from putrescine
Step 1 of 1: Polyamine aminopropyltransferase, gene speE (XfasM23_0105), UniProt B2I6M0, EC 2.5.1.16
  S-adenosyl 3-(methylsulfanyl)propylamine + putrescine = S-methyl-5'-thioadenosine + spermidine + H(+) [RHEA:12721]
  Location: Cytoplasm
  Function: Catalyzes the irreversible transfer of a propylamine group from the amino donor S-adenosylmethioninamine (decarboxy-AdoMet) to putrescine (1,4-diaminobutane) to yield spermidine.
  Evidence for the pathway: by sequence model
